Pathway figure: THE PRIMARY CILIUM: AT THE CROSSROADS OF MAMMALIAN HEDGEHOG SIGNALING
Paper: THE PRIMARY CILIUM: AT THE CROSSROADS OF MAMMALIAN HEDGEHOG SIGNALING. Sunny Y. Wong, et al. Curr Top Dev Biol. ;85:225-260. PMC2653622, F5

Caption: In Hh-dependent cancers such as BCC and medulloblastoma, the cilium may modulate the activity of signaling pathways in addition to Hh. For instance, localization of PDGF receptor-αα to the cilium is important for transducing downstream signals mediated by Akt and MAP kinases. The cilium may also normally restrain Wnt pathway activity by preventing the accumulation of β-catenin. The balance of the downstream effects of these pathways likely governs cellular decisions for proliferation and apoptosis.
